Pathway figure: PPI network construction revealed the most significant modules, and signaling pathway enrichment analyses were conducted for the module genes
Paper: Identification of novel biomarkers and candidate small-molecule drugs in cutaneous melanoma by comprehensive gene microarrays analysis. Jilei Ma, et al. J Cancer. 2021;12(5):1307-1317. PMC7847648, F4
Text mining of the figure suggests these Homo sapiens genes: FANCI, PTTG1, CDC45, NCAPH, NCAPG2, TYMS, CCNB1, BIRC5, TRIP13, CENPN, CENPE, CDKN3, HJURP, FOXM1

Caption: (A) PPI network construction revealed the most significant modules, and signaling pathway enrichment analyses were conducted for the module genes. (B) The BiNGO plugin of Cytoscape was used to explore the biological processes involved in module genes.
